Ortholog: isoliquiritigenin 2'-O-methyltransferase
KEGG ortholog K21553
Symbol: CHMT
EC: 2.1.1.154

Functional classification:
* KEGG Orthology (KO) > Not Included in Pathway or Brite > Unclassified: metabolism > Enzymes with EC numbers
* Enzymes > 2. Transferases > 2.1  Transferring one-carbon groups > 2.1.1  Methyltransferases > 2.1.1.154  isoliquiritigenin 2'-O-methyltransferase

Cross-references:
* GO: 0033802

References:
* Ichimura M et al. Enzymic O-methylation of isoliquiritigenin and licodione in alfalfa and licorice cultures. Phytochemistry 44:991-5 (1997) PMID:9055445
